Periplasmic disulfide interchange

Functional roles, each with the reactions it catalyses.

Cytochrome c-type biogenesis protein DsbD, protein-disulfide reductase (EC 1.8.1.8)
  rxn06526: NADP + Protein dithiol <=> NADPH + H+ + Protein disulfide

Class: Protein Metabolism > Protein folding